GPER signaling pathway and effect of its stimulation in female reproductive cancers
Expression and Role of the G Protein-Coupled Estrogen Receptor (GPR30/GPER) in the Development and Immune Response in Female Reproductive Cancers. Christian David Hernández-Silva, et al. Front Endocrinol (Lausanne). 2020;11:544. PMC7468389, F1

GPER signaling pathway and effect of its stimulation in female reproductive cancers. Subcellular location of GPER has been found at the plasma membrane (1), endoplasmic reticulum (2), and the nucleus (3). Black references refer to promotion of disease progression, such as cell proliferation, survival, migration, invasion, metastasis, poor prognosis, drug resistance, and increased recurrence, while the references in red suggest an anti-tumor role. Created with BioRender.

Possible Mus musculus genes, matched automatically to the figure's text: Hbegf, Egfr, ac
